Intellectual developmental disorder with autism and speech delay
KEGG disease H02371
Category: Mental and behavioural disorder

Intellectual developmental disorder with autism and speech delay is the autistic-spectrum-disorder. Some of them have complications in addition to autism and speech delay. Several underlying genetic causes of these diseases have been identified.

[Genes]
* (IDDAS) TBR1 (T-box brain transcription factor 1)
* (IDDALDS) TANC2 (tetratricopeptide repeat, ankyrin repeat and coiled-coil containing 2)
* (IDDADF) PDZD8 (PDZ domain containing 8)
* (IDDLA) FOXP1 (forkhead box P1)
* (WHSUS) POGZ (pogo transposable element derived with ZNF domain)

[Parent group]
* Syndromic intellectual developmental disorder

[Subgroups]
* IDD with autism and speech delay (IDDAS)
* IDD with autistic features, language delay, and seizures (IDDALDS)
* IDD with autism and dysmorphic facies (IDDADF)
* IDD with language impairment and with or without autistic features (IDDLA)
* White-Sutton syndrome (WHSUS)

[Classification]
* Human diseases in ICD-11 classification > 06 Mental, behavioural or neurodevelopmental disorders > Neurodevelopmental disorders > 6A02  Autism spectrum disorder

[Cross-references]
* ICD-11: 6A02.3
* MeSH: D008607
* OMIM: 606053 618906 620021 613670 616364

[References]
* McDermott JH et al. The TBR1-related autistic-spectrum-disorder phenotype and its clinical spectrum. Eur J Med Genet 61:253-256 (2018) doi:10.1016/j.ejmg.2017.12.009
* den Hoed J et al. Functional characterization of TBR1 variants in neurodevelopmental disorder. Sci Rep 8:14279 (2018) PMID:30250039 [IDDAS]
* Guo H et al. Disruptive mutations in TANC2 define a neurodevelopmental syndrome associated with psychiatric disorders. Nat Commun 10:4679 (2019) PMID:31616000 [IDDALDS]
* Al-Amri AH et al. PDZD8 Disruption Causes Cognitive Impairment in Humans, Mice, and Fruit Flies. Biol Psychiatry 92:323-334 (2022) PMID:35227461 [IDDADF]
* Hamdan FF et al. De novo mutations in FOXP1 in cases with intellectual disability, autism, and language impairment. Am J Hum Genet 87:671-8 (2010) PMID:20950788 [IDDLA]
* Stessman HAF et al. Disruption of POGZ Is Associated with Intellectual Disability and Autism Spectrum Disorders. Am J Hum Genet 98:541-552 (2016) PMID:26942287 [WHSUS]
